A compound

## Properties
  Formula: C6H11NO2S
  Exact mass: 161.0511
  Mol weight: 161.22

## Classification
  Phytochemical compounds > Amino acid related compounds > Others > Amides

This compound is Entadamide A.
KEGG compound C20204

## Cross-references
  CAS: 100477-88-1
  PubChem: 163311947
  KNApSAcK: C00031763
